Organism: Sphingopyxis alaskensis (strain DSM 13593 / LMG 18877 / RB2256) (Sphingomonas alaskensis)

Sub-pathway: N-formimidoyl-L-glutamate from L-histidine
Step 1 of 3: Histidine ammonia-lyase, gene hutH (Sala_1689), UniProt Q1GSH0, EC 4.3.1.3
  L-histidine = trans-urocanate + NH4(+) [RHEA:21232]
  Location: Cytoplasm
  Evidence for the pathway: by sequence model
Step 2 of 3: Urocanate hydratase, gene hutU (Sala_1691), UniProt Q1GSG8, EC 4.2.1.49
  4-imidazolone-5-propanoate = trans-urocanate + H2O [RHEA:13101]
  Cofactors: NAD(+)
  Location: Cytoplasm
  Function: Catalyzes the conversion of urocanate to 4-imidazolone-5-propionate.
  Evidence for the pathway: by sequence model
Step 3 of 3: Imidazolonepropionase, gene hutI (Sala_1688), UniProt Q1GSH1, EC 3.5.2.7
  4-imidazolone-5-propanoate + H2O = N-formimidoyl-L-glutamate [RHEA:23660]
  Cofactors: Zn(2+), Fe(3+)
  Location: Cytoplasm
  Evidence for the pathway: by sequence model

Pathway: L-histidine degradation into L-glutamate (amino-acid degradation) in Sphingopyxis alaskensis (strain DSM 13593 / LMG 18877 / RB2256) (Sphingomonas alaskensis).
